Co(I)-[methylated-thiol-specific corrinoid protein] (cpd42190) in ModelSEED biochemistry

Formed in:
- CoM + methyl-Co(III)-[methylated-thiol-specific corrinoid protein] <=> H+ + Methyl CoM + Co(I)-[methylated-thiol-specific corrinoid protein] (rxn52417)
Consumed in:
- MTTL + Co(I)-[methylated-thiol-specific corrinoid protein] <=> H2S + methyl-Co(III)-[methylated-thiol-specific corrinoid protein] (rxn52416)